Organism: Homo sapiens
Source: OmniPath curated lncRNA targets

Targets, direction not stated (5):
- DNMT1 (DNA methyltransferase 1): ncRDeathDB; PMID 8769643
- EZH2 (enhancer of zeste 2 polycomb repressive complex 2 subunit): lncrnadb; PMID 21172659
- POU5F1 (POU class 5 homeobox 1): ncRDeathDB; PMID 24945968
- SUZ12 (SUZ12 polycomb repressive complex 2 subunit): lncrnadb; PMID 20542000
- YY1 (YY1 transcription factor): lncrnadb; PMID 21729784

lncRNA: Xist (X inactive specific transcript)
